Kmo (MGI:MGI:2138151)
GO-CAM causal activity model. Organism: Mus musculus.

Other statements:
- Kmo (located in mitochondrial inner membrane) [high throughput direct assay: PMID 12865426]
- Kmo (located in mitochondrion (part of brain)) [high throughput direct assay: PMID 14651853]
- Kmo (located in mitochondrion (part of heart)) [high throughput direct assay: PMID 14651853]
- Kmo (located in mitochondrion (part of liver)) [high throughput direct assay: PMID 14651853]
- Kmo (located in mitochondrion (part of metanephros)) [high throughput direct assay: PMID 14651853]